MNXR184792: reaction in the MetaNetX namespace

Reaction: H(+) (MNXM1) + 2-deoxy-D-gluconate (MNXM3460) = 2-deoxy-D-glucono-1,5-lactone (MNXM35014) + H2O (WATER)
Mass and charge balanced.

The same reaction in each source database:
- MetaCyc RXN-18513: 2-deoxy-D-glucono-1,5-lactone + H2O => 2-deoxy-D-gluconate + H+
- ModelSEED rxn42785: H2O + 2-deoxy-D-glucono-1,5-lactone = H+ + 2-Deoxy-D-gluconate
